RHEA:40571: 1-hexadecanoyl-2-(5Z,8Z,11Z,14Z-eicosatetraenoyl)-sn-glycero-3-phosphocholine + H2O = 2-(5Z,8Z,11Z,14Z)-eicosatetraenoyl-sn-glycero-3-phosphocholine + hexadecanoate + H(+)

Left side:
- 1-hexadecanoyl-2-(5Z,8Z,11Z,14Z-eicosatetraenoyl)-sn-glycero-3-phosphocholine [1-palmitoyl-2-arachidonoyl-sn-glycero-3-phosphocholine]: CHEBI:73003; formula C44H80NO8P, charge 0; SMILES CCCCC/C=C\C/C=C\C/C=C\C/C=C\CCCC(=O)O[C@H](COC(=O)CCCCCCCCCCCCCCC)COP(=O)([O-])OCC[N+](C)(C)C
- H2O [water]: CHEBI:15377; formula H2O, charge 0; SMILES O
Right side:
- 2-(5Z,8Z,11Z,14Z)-eicosatetraenoyl-sn-glycero-3-phosphocholine [2-arachidonoyl-sn-glycero-3-phosphocholine]: CHEBI:76079; formula C28H50NO7P, charge 0; SMILES CCCCC/C=C\C/C=C\C/C=C\C/C=C\CCCC(=O)O[C@H](CO)COP(=O)([O-])OCC[N+](C)(C)C
- hexadecanoate: CHEBI:7896; formula C16H31O2, charge -1; SMILES CCCCCCCCCCCCCCCC(=O)[O-]
- H(+) [hydron]: CHEBI:15378; formula H, charge 1; SMILES [H+]
Reaction SMILES (left to right): CCCCC/C=C\C/C=C\C/C=C\C/C=C\CCCC(=O)O[C@H](COC(=O)CCCCCCCCCCCCCCC)COP(=O)([O-])OCC[N+](C)(C)C.[H]O[H]>>CCCCC/C=C\C/C=C\C/C=C\C/C=C\CCCC(=O)O[C@H](CO)COP(=O)([O-])OCC[N+](C)(C)C.CCCCCCCCCCCCCCCC(=O)[O-].[H+]
Status: approved, chemically balanced.

Enzymes curated in Swiss-Prot (13 proteins, 5 organisms):
- Homo sapiens (Human): PLA2G4B, Cytosolic phospholipase A2 beta (P0C869; physiological direction left-to-right; experimental; PMID:10358058); PLAAT3, Phospholipase A and acyltransferase 3 (P53816; physiological direction left-to-right; experimental; PMID:19615464, PMID:22923616); PNPLA8, Calcium-independent phospholipase A2-gamma (Q9NP80; physiological direction left-to-right; experimental; PMID:15908428, PMID:28442572); PLAAT2, Phospholipase A and acyltransferase 2 (Q9NWW9; physiological direction left-to-right; experimental; PMID:19615464); PLAAT4, Phospholipase A and acyltransferase 4 (Q9UL19; physiological direction left-to-right; experimental; PMID:19615464); PLA2G4C, Cytosolic phospholipase A2 gamma (Q9UP65; physiological direction left-to-right; experimental; PMID:10358058, PMID:9705332)
- Mus musculus (Mouse): Pla2g4c, Cytosolic phospholipase A2 gamma (Q64GA5; physiological direction left-to-right; by similarity); Pnpla8, Calcium-independent phospholipase A2-gamma (Q8K1N1; physiological direction left-to-right; experimental; PMID:17923475); Plaat3, Phospholipase A and acyltransferase 3 (Q8R3U1; physiological direction left-to-right; by similarity)
- Rattus norvegicus (Rat): Pnpla8, Calcium-independent phospholipase A2-gamma (D3ZRC4; physiological direction left-to-right; by similarity); Plaat3, Phospholipase A and acyltransferase 3 (P53817; physiological direction left-to-right; experimental; PMID:19047760)
- Oryctolagus cuniculus (Rabbit): PNPLA8, Calcium-independent phospholipase A2-gamma (Q5XTS1; physiological direction left-to-right; by similarity)
- Pongo abelii (Sumatran orangutan) (Pongo pygmaeus abelii): PLAAT3, Phospholipase A and acyltransferase 3 (Q5R611; physiological direction left-to-right; by similarity)

Literature: PMID:19047760, PMID:15908428, PMID:10358058, PMID:28442572, PMID:19615464, PMID:22923616
